Organism: Mesomycoplasma hyopneumoniae (strain 232) (Mycoplasma hyopneumoniae)

Sub-pathway: D-glyceraldehyde 3-phosphate and acetaldehyde from 2-deoxy-alpha-D-ribose 1-phosphate
Step 2 of 2: Deoxyribose-phosphate aldolase, gene deoC (mhp544), UniProt Q600B2, EC 4.1.2.4
  2-deoxy-D-ribose 5-phosphate = D-glyceraldehyde 3-phosphate + acetaldehyde [RHEA:12821]
  Location: Cytoplasm
  Evidence for the pathway: by sequence model

Pathway: 2-deoxy-D-ribose 1-phosphate degradation (carbohydrate degradation) in Mesomycoplasma hyopneumoniae (strain 232) (Mycoplasma hyopneumoniae).
